MNXR197183: reaction in the MetaNetX namespace

Reaction: a reduced two electron carrier (MNXM36) + (8Z,11Z)-5-(pentadeca- 8,11,14-trien-1-yl)resorcinol-3-methyl ether (MNXM5550) + O2 (MNXM735438) = dihydrosorgoleone (MNXM8546) + Acceptor (MNXM8975) + H2O (WATER)
Not balanced or not checked.
Compounds:
- a reduced two electron carrier (MNXM36; metacycM:Donor-H2), H4*, charge 0, SMILES [H][*]([H])([H])[H]
- (8Z,11Z)-5-(pentadeca- 8,11,14-trien-1-yl)resorcinol-3-methyl ether (MNXM5550; chebi:52681), C22H32O2, charge 0, SMILES C=CC/C=C\C/C=C\CCCCCCCC1=CC(O)=CC(OC)=C1
- O2 (MNXM735438; chebi:15379), O2, charge 0, SMILES O=O
- dihydrosorgoleone (MNXM8546; metacycM:CPD-10258), C22H32O3, charge 0, SMILES C=CC/C=C\C/C=C\CCCCCCCC1=C(O)C(O)=CC(OC)=C1
- Acceptor (MNXM8975; keggC:C00028)
- H2O (WATER; mnx:WATER), H2O, charge 0, SMILES [H]O[H]

The same reaction in each source database:
- ModelSEED rxn43061: O2 + 5-pentadecatrienyl resorcinol-3-methyl ether + Donor-H2 = H2O + Acceptor + dihydrosorgoleone
